MNXR186929: N(6)-L-threonylcarbamoyladenine synthase

Reaction: adenine1408 in 16S rRNA (MNXM14028) + L-threonylcarbamoyladenylate (MNXM145767) = an N6-L-threonylcarbamoyladenine37 in tRNA (MNXM147219) + H(+) (MNXM1) + AMP (MNXM728294)
Mass and charge balanced.
Compounds:
- adenine1408 in 16S rRNA (MNXM14028; metacycM:16S-rRNA-adenine1408), C10H11N5O10P2*2, charge -2, SMILES [*]OP(=O)([O-])OC[C@H]1O[C@@H](N2C=NC3=C(N)N=CN=C32)[C@H](O)[C@@H]1OP(=O)([O-])O[*]
- L-threonylcarbamoyladenylate (MNXM145767; chebi:73682), C15H19N6O11P, charge -2, SMILES C[C@@H](O)[C@H](NC(=O)OP(=O)([O-])OC[C@H]1O[C@@H](N2C=NC3=C2N=CN=C3N)[C@H](O)[C@@H]1O)C(=O)[O-]
- an N6-L-threonylcarbamoyladenine37 in tRNA (MNXM147219; metacycM:N6-L-threonylcarbamoyladenine37-tRNAs), C15H17N6O14P2*2, charge -3, SMILES [*]OP(=O)([O-])OC[C@H]1O[C@@H](N2C=NC3=C(NC(=O)N[C@H](C(=O)[O-])[C@@H](C)O)N=CN=C32)[C@H](O)[C@@H]1OP(=O)([O-])O[*]
- H(+) (MNXM1; mnx:PROTON), H, charge 1, SMILES [H+]
- AMP (MNXM728294; chebi:456215), C10H12N5O7P, charge -2, SMILES NC1=NC=NC2=C1N=CN2[C@@H]1O[C@H](COP(=O)([O-])[O-])[C@@H](O)[C@H]1O
EC numbers: 2.3.1.234 (N(6)-L-threonylcarbamoyladenine synthase)

The same reaction in each source database:
- ModelSEED rxn46535: 16S-rRNA-adenine1408 + L-Threonylcarbamoyladenylate = AMP + H+ + N6-L-threonylcarbamoyladenine37-tRNAs
